Hif3a (MGI:MGI:1859778)
Organism: Mus musculus
Type: Gene Ontology causal activity model

Annotated activities:
- Hif3a has DNA binding [PMID 9840812]
- Hif3a has DNA-binding transcription factor activity [PMID 9840812]
- Hif3a acts causally upstream of or within response to hypoxia [PMID 9840812]
- Hif3a acts causally upstream of or within transcription by RNA polymerase II [PMID 9840812]
Other statements:
- Hif3a (located in nucleus) [PMID 9840812]